# Acylphosphatase-2 (gene ACYP2, UniProt P14621, HMDBP00552, locus 2p16.2); also called Acylphosphatase, muscle type isozyme, Acylphosphate phosphohydrolase 2

Organism: Homo sapiens
Type: enzyme
EC: 3.6.1.7
Location: Cytoplasmic
General function: Involved in acylphosphatase activity
Specific function: Its physiological role is not yet clear.
Domains: Acylphosphatase (PF00708)

## Reactions
An acylphosphate + Water = a carboxylate + Phosphate (experimental data)
reaction R00317 (experimental data)
reaction R01421 (experimental data)
reaction R01515 (experimental data)

## Pathways
Pyruvate metabolism (map00620)

## Associated metabolites
Acetic acid; Phosphate; Benzoic acid; Water; Tridecanoic acid; Myristic acid; Palmitic acid; Heptadecanoyl CoA; Stearic acid; Arachidonic acid; Arachidic acid; Heptadecanoic acid; Pentadecanoic acid; Acetylphosphate; Benzoyl phosphate; Glyceric acid 1,3-biphosphate; 3-Phosphoglyceric acid

## Gene Ontology
Biological process: phosphate-containing compound metabolic process
Cellular component: mitochondrion
Function: acylphosphatase activity; catalytic activity; hydrolase activity; hydrolase activity, acting on acid anhydrides; hydrolase activity, acting on acid anhydrides, in phosphorus-containing anhydrides
Molecular function: acylphosphatase activity

## References
PMID 15489334, PMID 6100723, PMID 7487897